MNXR105316: N-Formylanthranilate amidohydrolase Tryptophan metabolism

Reaction: anthranilate + H(+) + formate = N-formylanthranilate + H2O
Mass and charge balanced.
Compounds:
- anthranilate (MNXM188; chebi:16567), C7H6NO2, charge -1, SMILES NC1=C(C(=O)[O-])C=CC=C1
- H(+) (MNXM1; mnx:PROTON), H, charge 1, SMILES [H+]
- formate (MNXM39; chebi:15740), CHO2, charge -1, SMILES [H]C(=O)[O-]
- N-formylanthranilate (MNXM2265; chebi:18410), C8H6NO3, charge -1, SMILES O=CNC1=CC=CC=C1C(=O)[O-]
- H2O (WATER; mnx:WATER), H2O, charge 0, SMILES [H]O[H]
EC numbers: 3.5.1.9 (arylformamidase)

The same reaction in each source database:
- BiGG r0239 (N-Formylanthranilate amidohydrolase Tryptophan metabolism): Anthranilate + Formate + H+ = H2O H2O + N-Formylanthranilate
- KEGG R00988 (N-formylanthranilate amidohydrolase): Formylanthranilate + H2O <=> Formate + Anthranilate
- ModelSEED rxn00729 (N-Formylanthranilate amidohydrolase; R00988): H2O + Formylanthranilate = Formate + H+ + Anthranilate
- VMH r0239: Water + N-formylanthranilate => h + Formate + anthranilate
